Functional scheme of the renin-angiotensin system
The Pathophysiology, Diagnosis and Treatment of Corona Virus Disease 2019 (COVID-19). Subir Kumar Das. Indian J Clin Biochem. 2020 Oct;35(4):385-396. PMC7424135, Fig. 4

Functional scheme of the renin-angiotensin system. The protease renin converts the precursor angiotensinogen to Angiotensin I (Ang I) and subsequently converted to Ang II by dipeptidyl carboxypeptidase angiotensin converting enzyme (ACE). Ang II binds to the AT1 receptor (AT1R) to stimulate inflammation, fibrosis, oxidative stress and an increase in blood pressure. Ang II are converted to Ang-(1-7) via endopeptidases (NEP) and the monocarboxypeptidase ACE2, respectively. Ang-(1-7) binds to the Mas-R to exert anti-inflammatory and anti-fibrotic actions, stimulate the release of nitric oxide and reduce blood pressure. SARS-CoV-2 binds to ACE2 to stimulate internalization of both the virus and peptidase causing deleterious effects. Angiotensin-converting enzyme inhibitors (ACEIs)/Angiotensin receptor blockers (ARBs) regulate the metabolic pathway

Text mining of the figure suggests these Homo sapiens genes: ACE
